Equation: 4-imidazolone-5-propanoate + H2O = N-formimidoyl-L-glutamate
Left side:
- 4-imidazolone-5-propanoate [3-(4-oxo-4,5-dihydro-1H-imidazol-5-yl)propanoate(1−)]: CHEBI:77893; formula C6H7N2O3, charge -1; SMILES O=C([O-])CC[c-]1[nH]c[nH+]c1=O
- H2O [water]: CHEBI:15377; formula H2O, charge 0; SMILES O
Right side:
- N-formimidoyl-L-glutamate [N-formimidoyl-L-glutamate(1−)]: CHEBI:58928; formula C6H9N2O4, charge -1; SMILES [NH2+]=CN[C@@H](CCC(=O)[O-])C(=O)[O-]
Reaction SMILES (left to right): O=C([O-])CC[C-]1NC=[NH+]C1=O.[H]O[H]>>[H]C(=[NH2+])N[C@@H](CCC(=O)[O-])C(=O)[O-]
Status: approved, chemically balanced.

Enzymes curated in Swiss-Prot (277 proteins, 277 organisms):
- Acidiphilium cryptum (strain JF-5): hutI (A5FZB8; by sequence model)
- Acinetobacter baumannii (strain AB0057): hutI (B7I268; by sequence model)
- Acinetobacter baumannii (strain AB307-0294): hutI (B7GUU8; by sequence model)
- Acinetobacter baumannii (strain ACICU): hutI (B2I2C1; by sequence model)
- Acinetobacter baumannii (strain ATCC 17978 / DSM 105126 / CIP 53.77 / LMG 1025 / NCDC KC755 / 5377): hutI (A3MA48; by sequence model)
- Aeromonas hydrophila subsp. hydrophila (strain ATCC 7966 / DSM 30187 / BCRC 13018 / CCUG 14551 / JCM 1027 / KCTC 2358 / NCIMB 9240 / NCTC 8049): hutI (A0KF84; by sequence model)
- Aeromonas salmonicida (strain A449): hutI (A4SSN5; by sequence model)
- Agrobacterium fabrum (strain C58 / ATCC 33970) (Agrobacterium tumefaciens (strain C58)): hutI (Q8U8Z6; by sequence model)
- Aliivibrio fischeri (strain ATCC 700601 / ES114) (Vibrio fischeri): hutI (Q5E0C3; by sequence model)
- Aliivibrio fischeri (strain MJ11) (Vibrio fischeri): hutI (B5ETN4; by sequence model)
- Aliivibrio salmonicida (strain LFI1238) (Vibrio salmonicida (strain LFI1238)): hutI (B6ERX5; by sequence model)
- Alkaliphilus metalliredigens (strain QYMF): hutI (A6TSW9; by sequence model)
- Alkaliphilus oremlandii (strain OhILAs) (Clostridium oremlandii (strain OhILAs)): hutI (A8MF65; by sequence model)
- Alteromonas mediterranea (strain DSM 17117 / CIP 110805 / LMG 28347 / Deep ecotype): hutI (B4RW95; by sequence model)
- Anaeromyxobacter dehalogenans (strain 2CP-C): hutI (Q2IHZ6; by sequence model)
- Anaeromyxobacter dehalogenans (strain ATCC BAA-258 / DSM 21875 / 2CP-1): hutI (B8JBF9; by sequence model)
- Anaeromyxobacter sp. (strain K): hutI (B4UEL6; by sequence model)
- Aromatoleum aromaticum (strain DSM 19018 / LMG 30748 / EbN1) (Azoarcus sp. (strain EbN1)): hutI (Q5NZY0; by sequence model)
- Arthrobacter sp. (strain FB24): hutI (A0JUI7; by sequence model)
- Bacillus anthracis: hutI (Q81Y47; by sequence model)
- Bacillus anthracis (strain A0248): hutI (C3P4M0; by sequence model)
- Bacillus anthracis (strain CDC 684 / NRRL 3495): hutI (C3L984; by sequence model)
- Bacillus cereus (strain 03BB102): hutI (C1EN91; by sequence model)
- Bacillus cereus (strain AH187): hutI (B7HKI9; by sequence model)
- Bacillus cereus (strain AH820): hutI (B7JI78; by sequence model)
- Bacillus cereus (strain ATCC 10987 / NRS 248): hutI (Q733I0; by sequence model)
- Bacillus cereus (strain ATCC 14579 / DSM 31 / CCUG 7414 / JCM 2152 / NBRC 15305 / NCIMB 9373 / NCTC 2599 / NRRL B-3711): hutI (Q81AC8; by sequence model)
- Bacillus cereus (strain B4264): hutI (B7HCC8; by sequence model)
- Bacillus cereus (strain G9842): hutI (B7ISJ0; by sequence model)
- Bacillus cereus (strain Q1): hutI (B9IUG8; by sequence model)
- Bacillus cereus (strain ZK / E33L): hutI (Q637I0; by sequence model)
- Bacillus cytotoxicus (strain DSM 22905 / CIP 110041 / 391-98 / NVH 391-98): hutI (A7GQZ8; by sequence model)
- Bacillus mycoides (strain KBAB4) (Bacillus weihenstephanensis): hutI (A9VPT6; by sequence model)
- Bacillus subtilis (strain 168): hutI (P42084; curator inference; PMID:27711543)
- Bacillus thuringiensis (strain Al Hakam): hutI (A0RH37; by sequence model)
- Bacillus thuringiensis subsp. konkukian (strain 97-27): hutI (Q6HFF1; by sequence model)
- Bacillus velezensis (strain DSM 23117 / BGSC 10A6 / LMG 26770 / FZB42) (Bacillus amyloliquefaciens subsp. plantarum): hutI (A7ZAE6; by sequence model)
- Bacteroides fragilis (strain ATCC 25285 / DSM 2151 / CCUG 4856 / JCM 11019 / LMG 10263 / NCTC 9343 / Onslow / VPI 2553 / EN-2): hutI (Q5L8E4; by sequence model)
- Bacteroides fragilis (strain YCH46): hutI (Q64NP4; by sequence model)
- Bacteroides thetaiotaomicron (strain ATCC 29148 / DSM 2079 / JCM 5827 / CCUG 10774 / NCTC 10582 / VPI-5482 / E50): hutI (Q8A4B1; by sequence model)
- Bdellovibrio bacteriovorus (strain ATCC 15356 / DSM 50701 / NCIMB 9529 / HD100): hutI (Q6MJP9; by sequence model)
- Bos taurus (Bovine): AMDHD1 (A5PJV3; by similarity)
- Bradyrhizobium diazoefficiens (strain JCM 10833 / BCRC 13528 / IAM 13628 / NBRC 14792 / USDA 110): hutI (Q89GV2; by sequence model)
- Bradyrhizobium sp. (strain BTAi1 / ATCC BAA-1182): hutI (A5EQB8; by sequence model)
- Bradyrhizobium sp. (strain ORS 278): hutI (A4YNK6; by sequence model)
- Brevibacillus brevis (strain 47 / JCM 6285 / NBRC 100599): hutI (C0ZHT2; by sequence model)
- Brucella abortus (strain 2308): hutI (Q2YIL5; by sequence model)
- Brucella abortus (strain S19): hutI (B2SD97; by sequence model)
- Brucella abortus biovar 1 (strain 9-941): hutI (Q579E7; by sequence model)
- Brucella anthropi (strain ATCC 49188 / DSM 6882 / CCUG 24695 / JCM 21032 / LMG 3331 / NBRC 15819 / NCTC 12168 / Alc 37) (Ochrobactrum anthropi): hutI (A6WYU9; by sequence model)
- Brucella melitensis biotype 1 (strain ATCC 23456 / CCUG 17765 / NCTC 10094 / 16M): hutIH (Q8YD09; by sequence model)
- Brucella ovis (strain ATCC 25840 / 63/290 / NCTC 10512): hutI (A5VVJ5; by sequence model)
- Brucella suis (strain ATCC 23445 / NCTC 10510): hutI (A9WVU2; by sequence model)
- Brucella suis biovar 1 (strain 1330): hutI (Q8FVB5; by sequence model)
- Burkholderia ambifaria (strain ATCC BAA-244 / DSM 16087 / CCUG 44356 / LMG 19182 / AMMD) (Burkholderia cepacia (strain AMMD)): hutI (Q0BDL0; by sequence model)
- Burkholderia ambifaria (strain MC40-6): hutI (B1YT76; by sequence model)
- Burkholderia cenocepacia (strain ATCC BAA-245 / DSM 16553 / LMG 16656 / NCTC 13227 / J2315 / CF5610) (Burkholderia cepacia (strain J2315)): hutI (B4EDX1; by sequence model)
- Burkholderia cenocepacia (strain HI2424): hutI (A0K8U2; by sequence model)
- Burkholderia lata (strain ATCC 17760 / DSM 23089 / LMG 22485 / NCIMB 9086 / R18194 / 383): hutI (Q39EP4; by sequence model)
- Burkholderia mallei (strain ATCC 23344): hutI (Q62LJ2; by sequence model)
- Burkholderia multivorans (strain ATCC 17616 / 249): hutI (A9AGQ1; by sequence model)
- Burkholderia orbicola (strain AU 1054): hutI (Q1BHY1; by sequence model)
- Burkholderia orbicola (strain MC0-3): hutI (B1JV46; by sequence model)
- Burkholderia pseudomallei (strain 1106a): hutI (A3NX99; by sequence model)
- Burkholderia pseudomallei (strain 1710b): hutI (Q3JQH7; by sequence model)
- Burkholderia pseudomallei (strain 668): hutI (A3NBG6; by sequence model)
- Burkholderia pseudomallei (strain K96243): hutI (Q63SI0; by sequence model)
- Burkholderia thailandensis (strain ATCC 700388 / DSM 13276 / CCUG 48851 / CIP 106301 / E264): hutI (Q2SXJ3; by sequence model)
- Caenorhabditis elegans: amdh-1 (Q22419; curator inference; PMID:35784796)
- Caldanaerobacter subterraneus subsp. tengcongensis (strain DSM 15242 / JCM 11007 / NBRC 100824 / MB4) (Thermoanaerobacter tengcongensis): hutI (Q8RCH7; by sequence model)
- Caulobacter sp. (strain K31): hutI (B0SYU7; by sequence model)
- Caulobacter vibrioides (strain ATCC 19089 / CIP 103742 / CB 15) (Caulobacter crescentus): hutI (P58079; by sequence model)
- Caulobacter vibrioides (strain NA1000 / CB15N) (Caulobacter crescentus): hutI (B8H2S2; by sequence model)
- Cereibacter sphaeroides (strain ATCC 17023 / DSM 158 / JCM 6121 / CCUG 31486 / LMG 2827 / NBRC 12203 / NCIMB 8253 / ATH 2.4.1.) (Rhodobacter sphaeroides): hutI (Q3J290; by sequence model)
- Cereibacter sphaeroides (strain ATCC 17029 / ATH 2.4.9) (Rhodobacter sphaeroides): hutI (A3PK22; by sequence model)
- Cereibacter sphaeroides (strain KD131 / KCTC 12085) (Rhodobacter sphaeroides): hutI (B9KSW5; by sequence model)
- Chelativorans sp. (strain BNC1): hutI (Q11E17; by sequence model)
- Chloroflexus aggregans (strain MD-66 / DSM 9485): hutI (B8GA45; by sequence model)
- Christiangramia forsetii (strain DSM 17595 / CGMCC 1.15422 / KT0803) (Gramella forsetii): hutI (A0LZE0; by sequence model)
- Chromobacterium violaceum (strain ATCC 12472 / DSM 30191 / JCM 1249 / CCUG 213 / NBRC 12614 / NCIMB 9131 / NCTC 9757 / MK): hutI (Q7P192; by sequence model)
- Clostridium tetani (strain Massachusetts / E88): hutI (Q891P9; by sequence model)
- Colwellia psychrerythraea (strain 34H / ATCC BAA-681) (Vibrio psychroerythus): hutI (Q487V5; by sequence model)
- Cupriavidus metallidurans (strain ATCC 43123 / DSM 2839 / NBRC 102507 / CH34) (Ralstonia metallidurans): hutI (Q1LJF1; by sequence model)
- Cupriavidus necator (strain ATCC 17699 / DSM 428 / KCTC 22496 / NCIMB 10442 / H16 / Stanier 337) (Ralstonia eutropha): hutI (Q0K7D1; by sequence model)
- Cupriavidus pinatubonensis (strain JMP 134 / LMG 1197) (Cupriavidus necator (strain JMP 134)): hutI (Q46XQ9; by sequence model)
- Cupriavidus taiwanensis (strain DSM 17343 / BCRC 17206 / CCUG 44338 / CIP 107171 / LMG 19424 / R1) (Ralstonia taiwanensis (strain LMG 19424)): hutI (B3R6A3; by sequence model)
- Cutibacterium acnes (strain DSM 16379 / KPA171202) (Propionibacterium acnes): hutI (Q6A5T8; by sequence model)
- Danio rerio (Zebrafish) (Brachydanio rerio): amdhd1 (Q7SXK5)
- Deinococcus deserti (strain DSM 17065 / CIP 109153 / LMG 22923 / VCD115): hutI (C1CWB5; by sequence model)
- Deinococcus radiodurans (strain ATCC 13939 / DSM 20539 / JCM 16871 / CCUG 27074 / LMG 4051 / NBRC 15346 / NCIMB 9279 / VKM B-1422 / R1): hutI (Q9RZ05; by sequence model)
- Desulfotalea psychrophila (strain LSv54 / DSM 12343): hutI (Q6AKP5; by sequence model)
- Dictyostelium discoideum (Social amoeba): amdhd1 (Q55CY3)
- Ectopseudomonas mendocina (strain ymp) (Pseudomonas mendocina): hutI (A4XZQ4; by sequence model)
- Erwinia tasmaniensis (strain DSM 17950 / CFBP 7177 / CIP 109463 / NCPPB 4357 / Et1/99): hutI (B2VC08; by sequence model)
- Flavobacterium johnsoniae (strain ATCC 17061 / DSM 2064 / JCM 8514 / BCRC 14874 / CCUG 350202 / NBRC 14942 / NCIMB 11054 / UW101) (Cytophaga johnsonae): hutI (A5FB49; by sequence model)
- Flavobacterium psychrophilum (strain ATCC 49511 / DSM 21280 / CIP 103535 / JIP02/86): hutI (A6H0H4; by sequence model)
- Fusobacterium nucleatum subsp. nucleatum (strain ATCC 25586 / DSM 15643 / BCRC 10681 / CIP 101130 / JCM 8532 / KCTC 2640 / LMG 13131 / VPI 4355): hutI (Q8RFG1; by sequence model)
- Geobacillus kaustophilus (strain HTA426): hutI (Q5L083; by sequence model)
- Geobacillus sp. (strain WCH70): hutI (C5DA20; by sequence model)
- Geobacillus thermodenitrificans (strain NG80-2): hutI (A4IMP4; by sequence model)
- Gluconobacter oxydans (strain 621H) (Gluconobacter suboxydans): hutI (Q5FRS2; by sequence model)
- Hahella chejuensis (strain KCTC 2396): hutI (Q2SEP8; by sequence model)
- Halalkalibacterium halodurans (strain ATCC BAA-125 / DSM 18197 / FERM 7344 / JCM 9153 / C-125) (Bacillus halodurans): hutI (Q9KBE4; by sequence model)
- Haloarcula marismortui (strain ATCC 43049 / DSM 3752 / JCM 8966 / VKM B-1809) (Halobacterium marismortui): hutI (Q5V1C1; by sequence model)
- Halobacterium salinarum (strain ATCC 29341 / DSM 671 / R1): hutI (B0R543; by sequence model)
- Halobacterium salinarum (strain ATCC 700922 / JCM 11081 / NRC-1) (Halobacterium halobium): hutI (Q9HQD6; by sequence model)
- Herpetosiphon aurantiacus (strain ATCC 23779 / DSM 785 / 114-95): hutI (A9AW17; by sequence model)
- Homo sapiens (Human): AMDHD1 (Q96NU7; by similarity)
- Hyphomonas neptunium (strain ATCC 15444): hutI (Q0BZK3; by sequence model)
- Idiomarina loihiensis (strain ATCC BAA-735 / DSM 15497 / L2-TR): hutI (Q5QV40; by sequence model)
- Klebsiella pneumoniae subsp. pneumoniae (strain ATCC 700721 / MGH 78578): hutI (A6T6K7; by sequence model)
- Klebsiella variicola (strain 342) (Klebsiella pneumoniae): hutI (B5XZ83; by sequence model)
- Kosmotoga olearia (strain ATCC BAA-1733 / DSM 21960 / TBF 19.5.1): hutI (C5CFQ7; by sequence model)
- Legionella pneumophila (strain Corby): hutI (A5IGJ7; by sequence model)
- Legionella pneumophila (strain Lens): hutI (Q5WYI8; by sequence model)
- Legionella pneumophila (strain Paris): hutI (Q5X739; by sequence model)
- Legionella pneumophila subsp. pneumophila (strain Philadelphia 1 / ATCC 33152 / DSM 7513): hutI (Q5ZXM0; by sequence model)
- Maricaulis maris (strain MCS10) (Caulobacter maris): hutI (Q0AP91; by sequence model)
- Mesorhizobium japonicum (strain LMG 29417 / CECT 9101 / MAFF 303099) (Mesorhizobium loti (strain MAFF 303099)): hutI (Q983I1; by sequence model)
- Methylobacterium nodulans (strain LMG 21967 / CNCM I-2342 / ORS 2060): hutI (B8II09; by sequence model)
- Methylobacterium sp. (strain 4-46): hutI (B0UQ16; by sequence model)
- Micrococcus luteus (strain ATCC 4698 / DSM 20030 / JCM 1464 / CCM 169 / CCUG 5858 / IAM 1056 / NBRC 3333 / NCIMB 9278 / NCTC 2665 / VKM Ac-2230) (Micrococcus lysodeikticus): hutI (C5C8I6; by sequence model)
- Mus musculus (Mouse): Amdhd1 (Q9DBA8; by similarity)
- Mycolicibacterium smegmatis (strain ATCC 700084 / mc(2)155) (Mycobacterium smegmatis): hutI (A0QRN6; by sequence model)
- Myxococcus xanthus (strain DK1622): hutI (Q1D4A5; by sequence model)
- Nematostella vectensis (Starlet sea anemone): amdhd1 (A7RX26)
- Nocardia farcinica (strain IFM 10152): hutI (Q5Z0G2; by sequence model)
- Nocardioides sp. (strain ATCC BAA-499 / JS614): hutI (A1SPZ7; by sequence model)
- Paenarthrobacter aurescens (strain TC1): hutI (A1R4S6; by sequence model)
- Parabacteroides distasonis (strain ATCC 8503 / DSM 20701 / CIP 104284 / JCM 5825 / NCTC 11152): hutI (A6LI30; by sequence model)
- Paraburkholderia phymatum (strain DSM 17167 / CIP 108236 / LMG 21445 / STM815) (Burkholderia phymatum): hutI (B2JCJ1; by sequence model)
- Paraburkholderia phytofirmans (strain DSM 17436 / LMG 22146 / PsJN) (Burkholderia phytofirmans): hutI (B2T2Y6; by sequence model)
- Paraburkholderia xenovorans (strain LB400): hutI (Q141F5; by sequence model)
- Paracidovorax citrulli (strain AAC00-1) (Acidovorax citrulli): hutI (A1TRE0; by sequence model)
- Paracoccus denitrificans (strain Pd 1222): hutI (A1AZX8; by sequence model)
- Phocaeicola vulgatus (strain ATCC 8482 / DSM 1447 / JCM 5826 / CCUG 4940 / NBRC 14291 / NCTC 11154) (Bacteroides vulgatus): hutI (A6KX92; by sequence model)
- Photobacterium profundum (strain SS9): hutI (Q6LQ59; by sequence model)
- Photorhabdus laumondii subsp. laumondii (strain DSM 15139 / CIP 105565 / TT01) (Photorhabdus luminescens subsp. laumondii): hutI (Q7N291; by sequence model)
- Picrophilus torridus (strain ATCC 700027 / DSM 9790 / JCM 10055 / NBRC 100828 / KAW 2/3): hutI (Q6L2W1; by sequence model)
- Polaromonas sp. (strain JS666 / ATCC BAA-500): hutI (Q12EQ4; by sequence model)
- Porphyromonas gingivalis (strain ATCC 33277 / DSM 20709 / CIP 103683 / JCM 12257 / NCTC 11834 / 2561): hutI (B2RLA8; by sequence model)
- Porphyromonas gingivalis (strain ATCC BAA-308 / W83): hutI (Q7MX82; by sequence model)
- Pseudoalteromonas atlantica (strain T6c / ATCC BAA-1087): hutI (Q15X43; by sequence model)
- Pseudoalteromonas translucida (strain TAC 125): hutI (Q3IJC9; by sequence model)
- Pseudomonas aeruginosa (strain ATCC 15692 / DSM 22644 / CIP 104116 / JCM 14847 / LMG 12228 / 1C / PRS 101 / PAO1): hutI (Q9HU91; by sequence model)
- Pseudomonas aeruginosa (strain LESB58): hutI (B7V3I5; by sequence model)
- Pseudomonas aeruginosa (strain UCBPP-PA14): hutI (Q02ES4; by sequence model)
- Pseudomonas entomophila (strain DSM 28517 / CCUG 61470 / CECT 7985 / L48): hutI (Q1I3R1; by sequence model)
- Pseudomonas fluorescens (strain ATCC BAA-477 / NRRL B-23932 / Pf-5): hutI (Q4KJN0; by sequence model)
- Pseudomonas fluorescens (strain Pf0-1): hutI (Q3KJE5; by sequence model)
- Pseudomonas paraeruginosa (strain DSM 24068 / PA7) (Pseudomonas aeruginosa (strain PA7)): hutI (A6VDL0; by sequence model)
- Pseudomonas putida (Arthrobacter siderocapsulatus): hutI (O31200; by sequence model)
- Pseudomonas putida (strain ATCC 47054 / DSM 6125 / CFBP 8728 / NCIMB 11950 / KT2440): hutI (Q88CZ9; by sequence model)
- Pseudomonas putida (strain ATCC 700007 / DSM 6899 / JCM 31910 / BCRC 17059 / LMG 24140 / F1): hutI (A5WA64; by sequence model)
- Pseudomonas putida (strain GB-1): hutI (B0KM55; by sequence model)
- Pseudomonas savastanoi pv. phaseolicola (strain 1448A / Race 6) (Pseudomonas syringae pv. phaseolicola (strain 1448A / Race 6)): hutI (Q48CD3; by sequence model)
- Pseudomonas syringae pv. syringae (strain B728a): hutI (Q4ZLW0; by sequence model)
- Pseudomonas syringae pv. tomato (strain ATCC BAA-871 / DC3000): hutI (Q87UL9; by sequence model)
- Psychrobacter cryohalolentis (strain ATCC BAA-1226 / DSM 17306 / VKM B-2378 / K5): hutI (Q1Q9E2; by sequence model)
- Psychromonas ingrahamii (strain DSM 17664 / CCUG 51855 / 37): hutI (A1STQ6; by sequence model)
- Pyrobaculum arsenaticum (strain DSM 13514 / JCM 11321 / PZ6): hutI (A4WKX3; by sequence model)
- Ralstonia nicotianae (strain ATCC BAA-1114 / GMI1000) (Ralstonia solanacearum): hutI (Q8XW31; by sequence model)
- Rhizobium meliloti (strain 1021) (Ensifer meliloti) (Sinorhizobium meliloti): hutI (O31196; by sequence model)
- Rhizobium rhizogenes (Agrobacterium rhizogenes): hutI (Q9KWE5; by sequence model)
- Rhizorhabdus wittichii (strain DSM 6014 / CCUG 31198 / JCM 15750 / NBRC 105917 / EY 4224 / RW1) (Sphingomonas wittichii): hutI (A5VFA5; by sequence model)
- Rhodococcus jostii (strain RHA1): hutI (Q0S7Q9; by sequence model)
- Rhodospirillum rubrum (strain ATCC 11170 / ATH 1.1.1 / DSM 467 / LMG 4362 / NCIMB 8255 / S1): hutI (Q2RUU1; by sequence model)
- Roseobacter denitrificans (strain ATCC 33942 / OCh 114) (Erythrobacter sp. (strain OCh 114)) (Roseobacter denitrificans): hutI (Q162E3; by sequence model)
- Rubrobacter xylanophilus (strain DSM 9941 / JCM 11954 / NBRC 16129 / PRD-1): hutI (Q1AYH1; by sequence model)
- Ruegeria pomeroyi (strain ATCC 700808 / DSM 15171 / DSS-3) (Silicibacter pomeroyi): hutI (Q5LRD9; by sequence model)
- Ruegeria sp. (strain TM1040) (Silicibacter sp.): hutI (Q1GC80; by sequence model)
- Saccharopolyspora erythraea (strain ATCC 11635 / DSM 40517 / JCM 4748 / NBRC 13426 / NCIMB 8594 / NRRL 2338): hutI (A4FNE8; by sequence model)
- Salinispora arenicola (strain CNS-205): hutI (A8M4I4; by sequence model)
- Salinispora tropica (strain ATCC BAA-916 / DSM 44818 / JCM 13857 / NBRC 105044 / CNB-440): hutI (A4X3X8; by sequence model)
- Salmonella agona (strain SL483): hutI (B5F065; by sequence model)
- Salmonella arizonae (strain ATCC BAA-731 / CDC346-86 / RSK2980): hutI (A9MJF3; by sequence model)
- Salmonella choleraesuis (strain SC-B67): hutI (Q57RH0; by sequence model)
- Salmonella dublin (strain CT_02021853): hutI (B5FP54; by sequence model)
- Salmonella enteritidis PT4 (strain P125109): hutI (B5QX58; by sequence model)
- Salmonella gallinarum (strain 287/91 / NCTC 13346): hutI (B5R754; by sequence model)
- Salmonella heidelberg (strain SL476): hutI (B4TC41; by sequence model)
- Salmonella paratyphi A (strain AKU_12601): hutI (B5BC37; by sequence model)
- Salmonella paratyphi A (strain ATCC 9150 / SARB42): hutI (Q5PG58; by sequence model)
- Salmonella paratyphi B (strain ATCC BAA-1250 / SPB7): hutI (A9MTJ5; by sequence model)
- Salmonella paratyphi C (strain RKS4594): hutI (C0PWX5; by sequence model)
- Salmonella schwarzengrund (strain CVM19633): hutI (B4TQT2; by sequence model)
- Salmonella typhi: hutI (Q8Z8A0; by sequence model)
- Salmonella typhimurium (strain LT2 / SGSC1412 / ATCC 700720): hutI (Q8ZQR2; by sequence model)
- Serratia proteamaculans (strain 568): hutI (A8GDJ0; by sequence model)
- Shewanella amazonensis (strain ATCC BAA-1098 / SB2B): hutI (A1S1N6; by sequence model)
- Shewanella baltica (strain OS155 / ATCC BAA-1091): hutI (A3DAF6; by sequence model)
- Shewanella baltica (strain OS185): hutI (A6WHH8; by sequence model)
- Shewanella baltica (strain OS195): hutI (A9KV78; by sequence model)
- Shewanella baltica (strain OS223): hutI (B8E3L5; by sequence model)
- Shewanella denitrificans (strain OS217 / ATCC BAA-1090 / DSM 15013): hutI (Q12T48; by sequence model)
- Shewanella frigidimarina (strain NCIMB 400): hutI (Q07W34; by sequence model)
- Shewanella halifaxensis (strain HAW-EB4): hutI (B0TM54; by sequence model)
- Shewanella loihica (strain ATCC BAA-1088 / PV-4): hutI (A3QJH7; by sequence model)
- Shewanella oneidensis (strain ATCC 700550 / JCM 31522 / CIP 106686 / LMG 19005 / NCIMB 14063 / MR-1): hutI (Q8EKJ7; by sequence model)
- Shewanella pealeana (strain ATCC 700345 / ANG-SQ1): hutI (A8HA94; by sequence model)
- Shewanella piezotolerans (strain WP3 / JCM 13877): hutI (B8CGY2; by sequence model)
- Shewanella putrefaciens (strain CN-32 / ATCC BAA-453): hutI (A4Y1I0; by sequence model)
- Shewanella sediminis (strain HAW-EB3): hutI (A8G1S8; by sequence model)
- Shewanella sp. (strain ANA-3): hutI (A0KRC4; by sequence model)
- Shewanella sp. (strain MR-4): hutI (Q0HP39; by sequence model)
- Shewanella sp. (strain MR-7): hutI (Q0I0K7; by sequence model)
- Shewanella sp. (strain W3-18-1): hutI (A1RQ59; by sequence model)
- Shewanella woodyi (strain ATCC 51908 / MS32): hutI (B1KP58; by sequence model)
- Shouchella clausii (strain KSM-K16) (Alkalihalobacillus clausii): hutI (Q5WCP8; by sequence model)
- Solibacter usitatus (strain Ellin6076): hutI (Q01W05; by sequence model)
- Sphingopyxis alaskensis (strain DSM 13593 / LMG 18877 / RB2256) (Sphingomonas alaskensis): hutI (Q1GSH1; by sequence model)
- Staphylococcus aureus (strain COL): hutI (Q5HDM7; by sequence model)
- Staphylococcus aureus (strain JH1): hutI (A6U455; by sequence model)
- Staphylococcus aureus (strain JH9): hutI (A5IVB2; by sequence model)
- Staphylococcus aureus (strain MRSA252): hutI (Q6GEA5; by sequence model)
- Staphylococcus aureus (strain MSSA476): hutI (Q6G6Z0; by sequence model)
- Staphylococcus aureus (strain MW2): hutI (Q8NV65; by sequence model)
- Staphylococcus aureus (strain Mu3 / ATCC 700698): hutI (A7X5T3; by sequence model)
- Staphylococcus aureus (strain Mu50 / ATCC 700699): hutI (P64417; by sequence model)
- Staphylococcus aureus (strain N315): hutI (P64418; by sequence model)
- Staphylococcus aureus (strain NCTC 8325 / PS 47): hutI (Q2FVT6; by sequence model)
- Staphylococcus aureus (strain Newman): hutI (A6QJH1; by sequence model)
- Staphylococcus aureus (strain USA300 / TCH1516): hutI (A8Z519; by sequence model)
- Staphylococcus aureus (strain USA300): hutI (Q2FEG6; by sequence model)
- Staphylococcus aureus (strain bovine RF122 / ET3-1): hutI (Q2YYV8; by sequence model)
- Staphylococcus saprophyticus subsp. saprophyticus (strain ATCC 15305 / DSM 20229 / NCIMB 8711 / NCTC 7292 / S-41): hutI (Q49ZQ6; by sequence model)
- Stenotrophomonas maltophilia (strain R551-3): hutI (B4SP54; by sequence model)
- Streptococcus gordonii: hutI (P42358)
- Streptococcus gordonii (strain Challis / ATCC 35105 / BCRC 15272 / CH1 / DL1 / V288): hutI (A8AZ63; by sequence model)
- Streptococcus pyogenes serotype M1: hutI (P58080; by sequence model)
- Streptococcus pyogenes serotype M12 (strain MGAS2096): hutI (Q1J9F6; by sequence model)
- Streptococcus pyogenes serotype M12 (strain MGAS9429): hutI (Q1JJK6; by sequence model)
- Streptococcus pyogenes serotype M18 (strain MGAS8232): hutI (Q8NZ53; by sequence model)
- Streptococcus pyogenes serotype M2 (strain MGAS10270): hutI (Q1JEK8; by sequence model)
- Streptococcus pyogenes serotype M28 (strain MGAS6180): hutI (Q48QZ6; by sequence model)
- Streptococcus pyogenes serotype M3 (strain ATCC BAA-595 / MGAS315): hutI (P0DB76; by sequence model)
- Streptococcus pyogenes serotype M3 (strain SSI-1): hutI (P0DB77; by sequence model)
- Streptococcus pyogenes serotype M4 (strain MGAS10750): hutI (Q1J4C4; by sequence model)
- Streptococcus pyogenes serotype M49 (strain NZ131): hutI (B5XIX5; by sequence model)
- Streptococcus pyogenes serotype M5 (strain Manfredo): hutI (A2RGR8; by sequence model)
- Streptococcus pyogenes serotype M6 (strain ATCC BAA-946 / MGAS10394): hutI (Q5X9L1; by sequence model)
- Streptococcus sanguinis (strain SK36): hutI (A3CL31; by sequence model)
- Streptomyces avermitilis (strain ATCC 31267 / DSM 46492 / JCM 5070 / NBRC 14893 / NCIMB 12804 / NRRL 8165 / MA-4680): hutI (Q82HL5; by sequence model)
- Streptomyces coelicolor (strain ATCC BAA-471 / A3(2) / M145): hutI (Q9KZ78; by sequence model)
- Streptomyces griseus subsp. griseus (strain JCM 4626 / CBS 651.72 / NBRC 13350 / KCC S-0626 / ISP 5235): hutI (B1VUR8; by sequence model)
- Symbiobacterium thermophilum (strain DSM 24528 / JCM 14929 / IAM 14863 / T): hutI (Q67JH7; by sequence model)
- Syntrophobacter fumaroxidans (strain DSM 10017 / MPOB): hutI (A0LKV6; by sequence model)
- Thermoanaerobacter pseudethanolicus (strain ATCC 33223 / 39E) (Clostridium thermohydrosulfuricum): hutI (B0KCB7; by sequence model)
- Thermoplasma acidophilum (strain ATCC 25905 / DSM 1728 / JCM 9062 / NBRC 15155 / AMRC-C165): hutI (Q9HLJ0; by sequence model)
- Thermoplasma volcanium (strain ATCC 51530 / DSM 4299 / JCM 9571 / NBRC 15438 / GSS1): hutI (Q978N3; by sequence model)
- Treponema denticola (strain ATCC 35405 / DSM 14222 / CIP 103919 / JCM 8153 / KCTC 15104): hutI (Q73RN8; by sequence model)
- Verminephrobacter eiseniae (strain EF01-2): hutI (A1WP07; by sequence model)
- Vibrio campbellii (strain ATCC BAA-1116): hutI (A7MVK3; by sequence model)
- Vibrio cholerae serotype O1 (strain ATCC 39315 / El Tor Inaba N16961): hutI (Q9KSQ1; by sequence model)
- Vibrio cholerae serotype O1 (strain ATCC 39541 / Classical Ogawa 395 / O395): hutI (A5F1X8; by sequence model)
- Vibrio cholerae serotype O1 (strain M66-2): hutI (C3LLQ1; by sequence model)
- Vibrio parahaemolyticus serotype O3:K6 (strain RIMD 2210633): hutI (Q87Q74; by sequence model)
- Vibrio vulnificus (strain CMCP6): hutI (Q8DA18; by sequence model)
- Vibrio vulnificus (strain YJ016): hutI (Q7MK61; by sequence model)
- Xanthomonas campestris pv. campestris (strain 8004): hutI (Q4UTC0; by sequence model)
- Xanthomonas campestris pv. campestris (strain ATCC 33913 / DSM 3586 / NCPPB 528 / LMG 568 / P 25): hutI (Q8PAA6; by sequence model)
- Xanthomonas citri pv. citri (strain 306): hutI (Q8PLZ7; by sequence model)
- Xanthomonas euvesicatoria pv. vesicatoria (strain 85-10) (Xanthomonas campestris pv. vesicatoria): hutI (Q3BV03; by sequence model)
- Xanthomonas oryzae pv. oryzae (strain KACC10331 / KXO85): hutI (Q5H071)
- Xanthomonas oryzae pv. oryzae (strain MAFF 311018): hutI (Q2P345; by sequence model)
- Xanthomonas oryzae pv. oryzae (strain PXO99A): hutI (B2SJI1; by sequence model)
- Xenopus laevis (African clawed frog): amdhd1 (Q561L6)
- Xenopus tropicalis (Western clawed frog) (Silurana tropicalis): amdhd1 (Q68EP2)
- Yersinia enterocolitica serotype O:8 / biotype 1B (strain NCTC 13174 / 8081): hutI (A1JS25; by sequence model)
- Yersinia pestis: hutI (Q9ZC74; by sequence model)
- Yersinia pestis (strain Pestoides F): hutI (A4TJT7; by sequence model)
- Yersinia pestis bv. Antiqua (strain Angola): hutI (A9QZ55; by sequence model)
- Yersinia pestis bv. Antiqua (strain Antiqua): hutI (Q1C8A1; by sequence model)
- Yersinia pestis bv. Antiqua (strain Nepal516): hutI (Q1CJP8; by sequence model)
- Yersinia pseudotuberculosis serotype I (strain IP32953): hutI (Q66B14; by sequence model)
- Yersinia pseudotuberculosis serotype O:1b (strain IP 31758): hutI (A7FIK8; by sequence model)
- Yersinia pseudotuberculosis serotype O:3 (strain YPIII): hutI (B1JMC6; by sequence model)

Literature: PMID:16990261

Enzyme classification: EC 3.5.2.7, imidazolonepropionase
Gene Ontology function: GO:0050480 imidazolonepropionase activity
Cross-references: MetaCyc IMIDAZOLONEPROPIONASE-RXN; Reactome R-HSA-70906.5; KEGG R02288
Rhea entry RHEA:23660.
